Organism: Aromatoleum aromaticum (strain DSM 19018 / LMG 30748 / EbN1) (Azoarcus sp. (strain EbN1))

Sub-pathway: 7,8-dihydroneopterin triphosphate from GTP
Step 1 of 1: GTP cyclohydrolase FolE2, gene folE2 (AZOSEA25100), UniProt Q5P229, EC 3.5.4.16
  GTP + H2O = 7,8-dihydroneopterin 3'-triphosphate + formate + H(+) [RHEA:17473]
  Evidence for the pathway: by sequence model

Pathway: 7,8-dihydroneopterin triphosphate biosynthesis (cofactor biosynthesis) in Aromatoleum aromaticum (strain DSM 19018 / LMG 30748 / EbN1) (Azoarcus sp. (strain EbN1)).
